EIF3D: innate immunity interactions
Curated in InnateDB. Organism: Homo sapiens.

RNF2 (RING1B) physically associates with EIF3D (physical association). anti bait coimmunoprecipitation, epithelial cell, prostate gland, PMID 24457600